# guanosine-triphosphate guanylyltransferase
EC 2.7.7.45
Class: Transferases > Transferring phosphorus-containing groups > Nucleotidyltransferases
Systematic name: GTP:GTP guanylyltransferase
Also called: diguanosine tetraphosphate synthetase; GTP-GTP guanylyltransferase; Gp4G synthetase; guanosine triphosphate-guanose triphosphate guanylyltransferase

Reaction
2 GTP = diphosphate + P1,P4-bis(5'-guanosyl) tetraphosphate

Reactions in KEGG
2 GTP <=> Diphosphate + P1,P4-Bis(5'-guanosyl) tetraphosphate (R00012)

Substrates
GTP

Products
diphosphate; P1,P4-bis(5'-guanosyl) tetraphosphate

Comment
Also acts, more slowly, on GDP to form P1,P3-bis(5'-guanosyl) triphosphate.

History
EC 2.7.7.45 created 1976

References
Warner AH et al. Biosynthesis of the diguanosine nucleotides. I. Purification and properties of an enzyme from yolk platelets of brine shrimp embryos. Can J Biochem 52:231-40 (1974) PMID:4208243
